# EPH receptor B2
Class: catalytic receptor
Family: Type XIII RTKs: Ephrin receptor family
Genes: human EPHB2; mouse Ephb2; rat Ephb2

Ligands:
DDR1/2 inhibitor 5n (inhibitor, inhibition; pKd 6.6; human; PMID 30075624)
RIPK3 inhibitor 18 (inhibitor, inhibition; pIC50 8.0; human)
compound 20 [PMID: 23489211] (inhibitor, inhibition; pIC50 5.4; mouse; PMID 23489211)
compound 66 [PMID: 19788238] (inhibitor, inhibition; pIC50 8.9; human; PMID 19788238)